Automatic matches of the figure's words to Homo sapiens gene names (unchecked): PTEN, PDK1, CDC42, GSK3B, TF

Caption: The two branches of the class I PI3K pathway. The scheme shows proteins regulated by class IA PI3K, including molecules whose activation is dependent on (yellow) or independent of (orange) PIP3 formation. Phosphatases that downregulate the pathway are shown in green. Inhibition is indicated by a white minus sign on red background. Some of these molecules promote cell growth (cell growth branch, blue dashed lines) and others cyclin/Cdk stability or activity (cell cycle branch, black dashed lines). GEF, GTPase exchange factor; GSK, glycogen-synthase kinase; mTOR, murine target of rapamycin; PDK, PI-dependent kinase; PKB, protein kinase B; PTEN, phosphatase/tensin homolog deleted in chromosome ten; SHIP, SH2 inositol-phosphatases; TSC, tuberous sclerosis complex.
Paper: Phosphoinositide 3-kinase controls early and late events in mammalian cell division. Zaira García, et al. EMBO J. 2006 Feb 22;25(4):655-661. PMC1383550, F2
Pathway figure: Two branches of the class I PI3K pathway
